EC 1.14.11.28: proline 3-hydroxylase

Reaction catalysed:
- L-proline + 2-oxoglutarate + O2 = cis-3-hydroxy-L-proline + succinate + CO2
Other names: P-3-H
Comments:
- Unlike the proline hydroxylases involved in collagen biosynthesis (EC 1.14.11.2 and EC 1.14.11.7), this enzyme does not require ascorbate for activity although it does increase the activity of the enzyme.
- The enzyme is specific for L-proline as D-proline, trans-4-hydroxy-L-proline, cis-4-hydroxy-L-proline and 3,4-dehydro-DL-proline are not substrates.
Class: Oxidoreductases (EC 1.-.-.-) > Acting on paired donors, with incorporation or reduction of molecular oxygen. The oxygen incorporated need not be derived from O2 (EC 1.14.-.-) > With 2-oxoglutarate as one donor, and incorporation of one atom each of oxygen into both donors (EC 1.14.11.-)
Rhea reactions: L-proline + 2-oxoglutarate + O2 = cis-3-hydroxy-L-proline + succinate + CO2 (RHEA:20265)
Cofactors recorded on its proteins: Fe(2+) (2)

Swiss-Prot proteins (2 in 1 organisms):
- Streptomyces sp: P96010, O09345
